3-chlorocatechol degradation: steps and enzymes across species

Class: Aromatic compound metabolism. Curated in 9 organisms.

Members:
- Chloromuconate cycloisomerase (EC 5.5.1.7), 5 proteins: 2-[(2R)-2-chloro-2,5-dihydro-5-oxofuryl]acetate = 3-chloro-cis,cis-muconate + H(+)
- Carboxymethylenebutenolidase (EC 3.1.1.45), 4 proteins: 2-(5-oxo-2,5-dihydrofuran-2-ylidene)acetate + H2O = 4-oxohex-2-enedioate + H(+)
- Maleylacetate reductase (EC 1.3.1.32), 4 proteins: 3-oxoadipate + NAD(+) = maleylacetate + NADH + H(+); 3-oxoadipate + NADP(+) = maleylacetate + NADPH + H(+)
- Chlorocatechol 1,2-dioxygenase (EC 1.13.11.-), 4 proteins: 3,5-dichlorocatechol + O2 = (2E,4E)-2,4-dichloromuconate + 2 H(+); 3-chlorocatechol + O2 = (2E,4Z)-2-chloromuconate + 2 H(+); 3,4-dichlorocatechol + O2 = (2Z,4Z)-2,3-dichloromuconate + 2 H(+); 3,6-dichlorocatechol + O2 = (2E,4E)-2,5-dichloromuconate + H(+); 3,4,6-trichlorocatechol + O2 = (2Z,4E)-2,3,5-trichloromuconate + H(+)
- Maleylacetate reductase 1 (EC 1.3.1.32), 2 proteins: 3-oxoadipate + NAD(+) = maleylacetate + NADH + H(+); 3-oxoadipate + NADP(+) = maleylacetate + NADPH + H(+)
- Chloromuconate cycloisomerase CbnB (EC 5.5.1.7), 1 protein: 2-[(2R)-2-chloro-2,5-dihydro-5-oxofuryl]acetate = 3-chloro-cis,cis-muconate + H(+)
- Putative maleylacetate reductase 2 (EC 1.3.1.32), 1 protein: 3-oxoadipate + NAD(+) = maleylacetate + NADH + H(+); 3-oxoadipate + NADP(+) = maleylacetate + NADPH + H(+)
- 4-chlorocatechol 1,2-dioxygenase (EC 1.13.11.-), 1 protein: 4-chlorocatechol + O2 = 3-chloro-cis,cis-muconate + 2 H(+); 3,5-dichlorocatechol + O2 = (2E,4E)-2,4-dichloromuconate + 2 H(+); benzene-1,2,4-triol + O2 = 3-hydroxy-cis,cis-muconate + 2 H(+); 1,2,3-trihydroxybenzene + O2 = (2Z,4E)-2-hydroxyhexa-2,4-dienedioate + 2 H(+); catechol + O2 = cis,cis-muconate + 2 H(+); 3-chlorocatechol + O2 = (2E,4Z)-2-chloromuconate + 2 H(+); 3-methylcatechol + O2 = 2-hydroxy-6-oxo-2,4-heptadienoate + H(+); 3,6-dichlorocatechol + O2 = (2E,4E)-2,5-dichloromuconate + H(+)
- Carboxymethylenebutenolidase 1 (EC 3.1.1.45), 1 protein: 2-(5-oxo-2,5-dihydrofuran-2-ylidene)acetate + H2O = 4-oxohex-2-enedioate + H(+)
- Carboxymethylenebutenolidase 2 (EC 3.1.1.45), 1 protein: 2-(5-oxo-2,5-dihydrofuran-2-ylidene)acetate + H2O = 4-oxohex-2-enedioate + H(+)
- Maleylacetate reductase 2 (EC 1.3.1.32), 1 protein: 3-oxoadipate + NAD(+) = maleylacetate + NADH + H(+); 3-oxoadipate + NADP(+) = maleylacetate + NADPH + H(+)
